# galactosylglycerol galactohydrolase
KEGG reaction R03616

Equation
3-beta-D-Galactosyl-sn-glycerol + H2O <=> Galactose + Glycerol

Compounds
H2O (C00001, H2O)
Glycerol (C00116, C3H8O3)
Galactose (C01582, C6H12O6)
3-beta-D-Galactosyl-sn-glycerol (C05401, C9H18O8)

Substrate-product pairs
Glycerol / 3-beta-D-Galactosyl-sn-glycerol (RC00059)
Galactose / 3-beta-D-Galactosyl-sn-glycerol (RC00451)

Enzymes
(EC 3.2.1.-)
